Pathway figure: Sphingolipid biosynthetic pathway and potential inhibitors
Paper: Ceramide: A Common Pathway for Atherosclerosis?. Jean Bismuth, et al. Atherosclerosis. ;196(2):497-504. PMC2924671, F1

Caption: Sphingolipid biosynthetic pathway and potential inhibitors. Multiple compounds are outlined, but the most convincing data is that for myriocin and is therefore the only one discussed in the text. * First rate-limiting step in the sphinglipid biosynthetic pathway. Myriocin is isolated from Isari Sinclairii (fungal species) and is a potent and specific inhibitor of serine palmitoyltransferase, the enzyme which is the catalyst in this step.
